Relations of Homo sapiens DNAAF4 in Comparative Toxicogenomics Database, through Pathway Commons

DNAAF4 is affected by 17beta-estradiol [PMID 22574217]; N(alpha)-methyl-L-tryptophan [PMID 31054353]; S-(1,2-dichlorovinyl)-L-cysteine [PMID 35811015]; benzo[a]pyrene [PMID 20064835]; bisphenol A [PMID 31601247]; carbamazepine [PMID 25979313]; cisplatin [PMID 27392435]; cyclosporin A [PMID 25562108, 27989131]; lipopolysaccharide [PMID 35811015]; methylmercury chloride [PMID 28001369]; sodium arsenite [PMID 29319823]; sunitinib [PMID 31533062]; valproic acid [PMID 23179753, 24935251, 25192806, 25979313, 28001369]; vorinostat [PMID 27188386].